MNXR176083: Hpa1

Reaction: Short-Heparan-Fragments = GlcA-n-3-O-sulfoGlcNS
Not balanced or not checked.
EC numbers: 3.2.1.166 (heparanase)

The same reaction in each source database:
- ModelSEED rxn21937 (Hpa1; C1A heparanase; HPSE; Hpa1 heparanase; RXN-11553.c; heparan sulfate N-sulfo-D-glucosamine endoglucanase; heparanase; heparanase 1; heparanase-1): GlcA-n-3-O-sulfoGlcNS = Short-Heparan-Fragments
